A biochemical reaction

[Equation]
Very-long-chain acyl-[acyl-carrier protein] + NAD+ <=> Very-long-chain trans-2-enoyl-[acyl-carrier protein] + NADH + H+

[Compounds]
  NAD+ (C00003, C21H28N7O14P2)
  NADH (C00004, C21H29N7O14P2)
  H+ (C00080, H)
  Very-long-chain acyl-[acyl-carrier protein] (C22861, C5H8OSR2)
  Very-long-chain trans-2-enoyl-[acyl-carrier protein] (C22864, C5H6OSR2)

[Substrate-product pairs]
  Very-long-chain acyl-[acyl-carrier protein] / Very-long-chain trans-2-enoyl-[acyl-carrier protein] (RC00052)

[Pathways]
  Mycolic acid biosynthesis (map00074)
  Metabolic pathways (map01100)
  Biosynthesis of secondary metabolites (map01110)

[Modules]
  Meromycolic acid biosynthesis, initiation and elongation FAS II (KasA) (M00885)
  Meromycolic acid biosynthesis, initiation and elongation FAS II (KasA and KasB) (M00886)

The reaction described above: very-long-chain-acyl-[acyl-carrier protein]:NAD+ oxidoreductase
KEGG reaction R13265

[Enzymes]
  meromycolic acid enoyl-[acyl-carrier-protein] reductase (EC 1.3.1.118)

[Orthologs]
  meromycolic acid enoyl-[acyl-carrier protein] reductase (inhA, K11611)

[Comment]
  general reaction
